MNXR170189: reaction in the MetaNetX namespace

Reaction: (8R,9S)-epoxy-(5Z,11Z,14Z)-eicosatrienoate (MNXM163053) + H2O (WATER) = (8R,9R)-dihydroxy-(5Z,11Z,14Z)-eicosatrienoate (MNXM745386)
Mass and charge balanced.
Compounds:
- (8R,9S)-epoxy-(5Z,11Z,14Z)-eicosatrienoate (MNXM163053; chebi:131975), C20H31O3, charge -1, SMILES CCCCC/C=C\C/C=C\C[C@@H]1O[C@@H]1C/C=C\CCCC(=O)[O-]
- H2O (WATER; mnx:WATER), H2O, charge 0, SMILES [H]O[H]
- (8R,9R)-dihydroxy-(5Z,11Z,14Z)-eicosatrienoate (MNXM745386; chebi:138008), C20H33O4, charge -1, SMILES CCCCC/C=C\C/C=C\C[C@@H](O)[C@H](O)C/C=C\CCCC(=O)[O-]

The same reaction in each source database:
- Rhea 54012: (8R,9S)-epoxy-(5Z,11Z,14Z)-eicosatrienoate + H2O = (8R,9R)-dihydroxy-(5Z,11Z,14Z)-eicosatrienoate
